Curated chemical-gene interactions, Comparative Toxicogenomics Database
Organism: Mus musculus

Interactions in context:
- [the compound co-treated with Butyrates] results in decreased expression of CTNNB1 protein (PMID 15930180)
- [the compound co-treated with trichostatin A] results in decreased expression of CTNNB1 protein (PMID 15930180)
- [the compound co-treated with Butyrates] results in decreased expression of ESR1 protein (PMID 15930180)
- [the compound co-treated with trichostatin A] results in decreased expression of ESR1 protein (PMID 15930180)
- [the compound co-treated with Butyrates] results in decreased expression of PGR protein (PMID 15930180)
- [the compound co-treated with trichostatin A] results in decreased expression of PGR protein (PMID 15930180)

Compound: estradiol dipropionate (MeSH C023482)
